Wnt2b (MGI:MGI:1261834)
GO-CAM causal activity model. Organism: Mus musculus.

Annotated activities:
- Wnt2b acts causally upstream of or within mesenchymal-epithelial cell signaling (occurs in ureteric bud) [PMID 11507767]
- Wnt2b acts causally upstream of or within animal organ morphogenesis [PMID 9889131]
- Wnt2b acts causally upstream of or within positive regulation of branching involved in ureteric bud morphogenesis [PMID 11507767]
- Wnt2b acts causally upstream of or within signal transduction [PMID 9889131]
- Wnt2b acts causally upstream of or within cellular response to starvation [PMID 23260145]
- Wnt2b acts causally upstream of or within lung induction [PMID 19686689]
- Wnt2b acts causally upstream of or within canonical Wnt signaling pathway (occurs in foregut) [PMID 19686689]
- Wnt2b acts causally upstream of or within cell-cell signaling [PMID 9889131]
- Wnt2b has protein binding; input Fzd4 [PMID 21856951]
- Wnt2b has signaling receptor binding [PMID 9889131]